TRNA modification in Neisseria meningitidis serogroup B (strain ATCC BAA-335 / MC58)

Class: tRNA modification

Member: tRNA-cytidine(32) 2-sulfurtransferase, gene ttcA (NMB1023), UniProt Q9JZJ6, EC 2.8.1.-
  cytidine(32) in tRNA + S-sulfanyl-L-cysteinyl-[cysteine desulfurase] + AH2 + ATP => 2-thiocytidine(32) in tRNA + L-cysteinyl-[cysteine desulfurase] + A + AMP + diphosphate + H(+) [RHEA:57048]
  Cofactors: Mg(2+), [4Fe-4S] cluster
  Location: Cytoplasm
  Evidence for the pathway: by sequence model
